CIT mutation
KEGG variant 11113v1, Homo sapiens
Type: Loss of function
Gene: CIT  citron Rho-interacting kinase isoform 2

Variations
  mutations; OmimVar: 605629

Networks
  Cytoskeleton in neurons (nt06541)

Diseases
  Primary microcephaly (H00269)

References
  Li H et al. Biallelic Mutations in Citron Kinase Link Mitotic Cytokinesis to Human Primary Microcephaly. Am J Hum Genet 99:501-10 (2016) PMID:27453578
